Curated chemical-gene interactions, Comparative Toxicogenomics Database
Organism: Canis lupus familiaris

Effects on cell and tissue processes:
- Furosemide affects the reaction [the compound affects monoatomic ion transport], in Kidney (PMID 8943491)
- Sodium Chloride affects the reaction [the compound affects monoatomic ion transport], in Kidney (PMID 8943491)
- the compound affects monoatomic ion transport, in Kidney (PMID 8943491)
- the compound inhibits the reaction [Amiloride affects monoatomic ion transport], in Nephrons (PMID 8943491)
- Furosemide inhibits the reaction [the compound results in increased renal sodium excretion], in Kidney (PMID 8943491)
- Sodium Chloride inhibits the reaction [the compound results in increased renal sodium excretion], in Kidney (PMID 8943491)
- the compound results in increased renal sodium excretion, in Kidney (PMID 8943491)

Compound: Trimethoprim (MeSH D014295)
